decamethrin (part 4 of 5)
Rattus norvegicus, Comparative Toxicogenomics Database, MeSH C017180

- [cypermethrin co-treated with decamethrin co-treated with fenvalerate co-treated with cyhalothrin co-treated with Allethrins] results in decreased expression of SMC3 protein (PMID 34896426)
- [cypermethrin co-treated with decamethrin co-treated with fenvalerate co-treated with cyhalothrin co-treated with Allethrins] results in decreased expression of SNED1 protein (PMID 34896426)
- [cypermethrin co-treated with decamethrin co-treated with fenvalerate co-treated with cyhalothrin co-treated with Allethrins] results in decreased expression of SOBP protein (PMID 34896426)
- [Allethrins co-treated with cyhalothrin co-treated with cypermethrin co-treated with decamethrin co-treated with fenvalerate] results in increased expression of SOX9 mRNA (PMID 33051911)
- [cypermethrin co-treated with decamethrin co-treated with fenvalerate co-treated with cyhalothrin co-treated with Allethrins] affects the expression of SOX9 mRNA (PMID 33396045)
- [cypermethrin co-treated with decamethrin co-treated with fenvalerate co-treated with cyhalothrin co-treated with Allethrins] results in decreased expression of SOX9 mRNA (PMID 34896426)
- [fenvalerate co-treated with Allethrins co-treated with cypermethrin co-treated with decamethrin co-treated with cyhalothrin] results in decreased expression of SOX9 mRNA (PMID 36053783)
- [cypermethrin co-treated with decamethrin co-treated with fenvalerate co-treated with cyhalothrin co-treated with Allethrins] results in decreased expression of SPAG1 protein (PMID 34896426)
- Acetylcysteine inhibits the reaction [decamethrin results in increased expression of SQSTM1 protein] (PMID 26588882)
- [cypermethrin co-treated with decamethrin co-treated with fenvalerate co-treated with cyhalothrin co-treated with Allethrins] affects the expression of SREBF2 protein (PMID 34896426)
- [cypermethrin co-treated with decamethrin co-treated with fenvalerate co-treated with cyhalothrin co-treated with Allethrins] results in decreased expression of SSRP1 protein (PMID 34896426)
- [cypermethrin co-treated with decamethrin co-treated with fenvalerate co-treated with cyhalothrin co-treated with Allethrins] results in decreased expression of STAB2 protein (PMID 34896426)
- [Allethrins co-treated with cyhalothrin co-treated with cypermethrin co-treated with decamethrin co-treated with fenvalerate] affects the expression of STAR mRNA (PMID 33051911)
- [cypermethrin co-treated with decamethrin co-treated with fenvalerate co-treated with cyhalothrin co-treated with Allethrins] affects the expression of STAR mRNA (PMID 34896426)
- [cypermethrin co-treated with decamethrin co-treated with fenvalerate co-treated with cyhalothrin co-treated with Allethrins] results in increased expression of STAR mRNA (PMID 33396045)
- [fenvalerate co-treated with Allethrins co-treated with cypermethrin co-treated with decamethrin co-treated with cyhalothrin] results in increased expression of STAR mRNA (PMID 36053783)
- Lycopene inhibits the reaction [decamethrin results in decreased expression of STAR mRNA] (PMID 23076637)
- [cypermethrin co-treated with decamethrin co-treated with fenvalerate co-treated with cyhalothrin co-treated with Allethrins] results in decreased expression of STX12 protein (PMID 34896426)
- [cypermethrin co-treated with decamethrin co-treated with fenvalerate co-treated with cyhalothrin co-treated with Allethrins] results in decreased expression of SYNRG protein (PMID 34896426)
- [cypermethrin co-treated with decamethrin co-treated with fenvalerate co-treated with cyhalothrin co-treated with Allethrins] results in decreased expression of TAB2 protein (PMID 34896426)
- [cypermethrin co-treated with decamethrin co-treated with fenvalerate co-treated with cyhalothrin co-treated with Allethrins] results in decreased expression of TBC1D2 protein (PMID 34896426)
- [cypermethrin co-treated with decamethrin co-treated with fenvalerate co-treated with cyhalothrin co-treated with Allethrins] results in decreased expression of TBX5 protein (PMID 34896426)
- [Allethrins co-treated with cyhalothrin co-treated with cypermethrin co-treated with decamethrin co-treated with fenvalerate] results in decreased expression of TET1 mRNA (PMID 33051911)
- [cypermethrin co-treated with decamethrin co-treated with fenvalerate co-treated with cyhalothrin co-treated with Allethrins] affects the expression of TET1 mRNA (PMID 34896426)
- [cypermethrin co-treated with decamethrin co-treated with fenvalerate co-treated with cyhalothrin co-treated with Allethrins] results in increased expression of TET1 mRNA (PMID 33396045)
- [cypermethrin co-treated with decamethrin co-treated with fenvalerate co-treated with cyhalothrin co-treated with Allethrins] results in decreased expression of TEX14 protein (PMID 34896426)
- [Allethrins co-treated with cyhalothrin co-treated with cypermethrin co-treated with decamethrin co-treated with fenvalerate] results in decreased expression of TGFB1 mRNA (PMID 33051911)
- [cypermethrin co-treated with decamethrin co-treated with fenvalerate co-treated with cyhalothrin co-treated with Allethrins] affects the expression of TGFB1 mRNA (PMID 34896426)
- [cypermethrin co-treated with decamethrin co-treated with fenvalerate co-treated with cyhalothrin co-treated with Allethrins] results in decreased expression of TGFB1 protein (PMID 34896426)
- [cypermethrin co-treated with decamethrin co-treated with fenvalerate co-treated with cyhalothrin co-treated with Allethrins] results in increased expression of TGFB1 mRNA (PMID 33396045)
- [fenvalerate co-treated with Allethrins co-treated with cypermethrin co-treated with decamethrin co-treated with cyhalothrin] results in decreased expression of TGFB2 mRNA (PMID 36053783)
- [cypermethrin co-treated with decamethrin co-treated with fenvalerate co-treated with cyhalothrin co-treated with Allethrins] results in decreased expression of TGM1 protein (PMID 34896426)
- [cypermethrin co-treated with decamethrin co-treated with fenvalerate co-treated with cyhalothrin co-treated with Allethrins] results in increased expression of TGOLN2 protein (PMID 34896426)
- decamethrin results in decreased expression of and results in decreased activity of TH protein (PMID 15461254)
- [Allethrins co-treated with cyhalothrin co-treated with cypermethrin co-treated with decamethrin co-treated with fenvalerate] results in decreased expression of THY1 mRNA (PMID 33051911)
- [cypermethrin co-treated with decamethrin co-treated with fenvalerate co-treated with cyhalothrin co-treated with Allethrins] results in decreased expression of THY1 mRNA (PMID 33396045)
- [cypermethrin co-treated with decamethrin co-treated with fenvalerate co-treated with cyhalothrin co-treated with Allethrins] results in decreased expression of TIGD5 protein (PMID 34896426)
- afzelechin inhibits the reaction [decamethrin results in increased expression of TLR4 mRNA] (PMID 39971138)
- afzelechin inhibits the reaction [decamethrin results in increased expression of TLR4 protein] (PMID 39971138)
- afzelechin inhibits the reaction [decamethrin results in increased expression of TNF protein] (PMID 39971138)
- Curcumin inhibits the reaction [decamethrin results in increased expression of TNF protein] (PMID 31454128)
- [Sitagliptin Phosphate co-treated with Curcumin] inhibits the reaction [decamethrin results in increased expression of TNF protein] (PMID 31454128)
- Sitagliptin Phosphate inhibits the reaction [decamethrin results in increased expression of TNF protein] (PMID 31454128)
- [Allethrins co-treated with cyhalothrin co-treated with cypermethrin co-treated with decamethrin co-treated with fenvalerate] results in decreased expression of TNP1 mRNA (PMID 33051911)
- [cypermethrin co-treated with decamethrin co-treated with fenvalerate co-treated with cyhalothrin co-treated with Allethrins] results in decreased expression of TNP1 mRNA (PMID 33396045)
- [Allethrins co-treated with cyhalothrin co-treated with cypermethrin co-treated with decamethrin co-treated with fenvalerate] affects the expression of TNP2 mRNA (PMID 33051911)
- [cypermethrin co-treated with decamethrin co-treated with fenvalerate co-treated with cyhalothrin co-treated with Allethrins] affects the expression of TNP2 mRNA (PMID 34896426)
- [cypermethrin co-treated with decamethrin co-treated with fenvalerate co-treated with cyhalothrin co-treated with Allethrins] results in decreased expression of TNP2 mRNA (PMID 33396045)
- oleuropein inhibits the reaction [decamethrin results in increased expression of TP53 protein] (PMID 28595958)
- Plant Extracts inhibits the reaction [decamethrin results in increased expression of TP53 protein] (PMID 28595958)
- Tea inhibits the reaction [decamethrin results in increased expression of TP53 mRNA] (PMID 26013673)
- Tea inhibits the reaction [decamethrin results in increased expression of TP53 protein] (PMID 26013673)
- Vitamin E inhibits the reaction [decamethrin results in increased expression of TP53 mRNA] (PMID 25439240)
- [Allethrins co-treated with cyhalothrin co-treated with cypermethrin co-treated with decamethrin co-treated with fenvalerate] affects the expression of TRDMT1 mRNA (PMID 33051911)
- [cypermethrin co-treated with decamethrin co-treated with fenvalerate co-treated with cyhalothrin co-treated with Allethrins] affects the expression of TRDMT1 mRNA (PMID 34896426)
- [cypermethrin co-treated with decamethrin co-treated with fenvalerate co-treated with cyhalothrin co-treated with Allethrins] results in decreased expression of TRDMT1 mRNA (PMID 33396045)
- [fenvalerate co-treated with Allethrins co-treated with cypermethrin co-treated with decamethrin co-treated with cyhalothrin] results in decreased expression of TRDMT1 mRNA (PMID 36053783)
- [cypermethrin co-treated with decamethrin co-treated with fenvalerate co-treated with cyhalothrin co-treated with Allethrins] results in decreased expression of TRIM35 protein (PMID 34896426)
- [cypermethrin co-treated with decamethrin co-treated with fenvalerate co-treated with cyhalothrin co-treated with Allethrins] results in decreased expression of TRPA1 protein (PMID 34896426)
- [cypermethrin co-treated with decamethrin co-treated with fenvalerate co-treated with cyhalothrin co-treated with Allethrins] results in decreased expression of TRPC1 protein (PMID 34896426)
- [cypermethrin co-treated with decamethrin co-treated with fenvalerate co-treated with cyhalothrin co-treated with Allethrins] results in decreased expression of TRPC3 protein (PMID 34896426)
- [cypermethrin co-treated with decamethrin co-treated with fenvalerate co-treated with cyhalothrin co-treated with Allethrins] results in decreased expression of TRPC4 protein (PMID 34896426)
- [cypermethrin co-treated with decamethrin co-treated with fenvalerate co-treated with cyhalothrin co-treated with Allethrins] results in increased expression of TRPM2 mRNA (PMID 33396045, 34896426)
- [cypermethrin co-treated with decamethrin co-treated with fenvalerate co-treated with cyhalothrin co-treated with Allethrins] results in increased expression of TSHB protein (PMID 34896426)
- [Allethrins co-treated with cyhalothrin co-treated with cypermethrin co-treated with decamethrin co-treated with fenvalerate] affects the expression of TSPO mRNA (PMID 33051911)
- [cypermethrin co-treated with decamethrin co-treated with fenvalerate co-treated with cyhalothrin co-treated with Allethrins] affects the expression of TSPO mRNA (PMID 34896426)
- [cypermethrin co-treated with decamethrin co-treated with fenvalerate co-treated with cyhalothrin co-treated with Allethrins] results in increased expression of TSPO mRNA (PMID 33396045)
- [fenvalerate co-treated with Allethrins co-treated with cypermethrin co-treated with decamethrin co-treated with cyhalothrin] results in decreased expression of TSPO mRNA (PMID 36053783)
- [cypermethrin co-treated with decamethrin co-treated with fenvalerate co-treated with cyhalothrin co-treated with Allethrins] results in decreased expression of UNC13B protein (PMID 34896426)
- [cypermethrin co-treated with decamethrin co-treated with fenvalerate co-treated with cyhalothrin co-treated with Allethrins] results in decreased expression of UNC5D protein (PMID 34896426)
- [cypermethrin co-treated with decamethrin co-treated with fenvalerate co-treated with cyhalothrin co-treated with Allethrins] results in decreased expression of USP4 protein (PMID 34896426)
- [cypermethrin co-treated with decamethrin co-treated with fenvalerate co-treated with cyhalothrin co-treated with Allethrins] results in decreased expression of VAV1 protein (PMID 34896426)
- [cypermethrin co-treated with decamethrin co-treated with fenvalerate co-treated with cyhalothrin co-treated with Allethrins] results in decreased expression of VEPH1 protein (PMID 34896426)
- [Allethrins co-treated with cyhalothrin co-treated with cypermethrin co-treated with decamethrin co-treated with fenvalerate] affects the expression of VIM mRNA (PMID 33051911)
- [cypermethrin co-treated with decamethrin co-treated with fenvalerate co-treated with cyhalothrin co-treated with Allethrins] results in decreased expression of VIM mRNA (PMID 34896426)
- [cypermethrin co-treated with decamethrin co-treated with fenvalerate co-treated with cyhalothrin co-treated with Allethrins] results in increased expression of VIM mRNA (PMID 33396045)
- [cypermethrin co-treated with decamethrin co-treated with fenvalerate co-treated with cyhalothrin co-treated with Allethrins] results in decreased expression of WASHC2 protein (PMID 34896426)
- [cypermethrin co-treated with decamethrin co-treated with fenvalerate co-treated with cyhalothrin co-treated with Allethrins] results in decreased expression of WDR26 protein (PMID 34896426)
- [cypermethrin co-treated with decamethrin co-treated with fenvalerate co-treated with cyhalothrin co-treated with Allethrins] results in decreased expression of WDR81 protein (PMID 34896426)
- [cypermethrin co-treated with decamethrin co-treated with fenvalerate co-treated with cyhalothrin co-treated with Allethrins] results in decreased expression of WNT1 mRNA (PMID 33396045)
- [Allethrins co-treated with cyhalothrin co-treated with cypermethrin co-treated with decamethrin co-treated with fenvalerate] results in increased expression of WNT4 mRNA (PMID 33051911)
- [cypermethrin co-treated with decamethrin co-treated with fenvalerate co-treated with cyhalothrin co-treated with Allethrins] results in increased expression of WNT4 mRNA (PMID 33396045)
- [cypermethrin co-treated with decamethrin co-treated with fenvalerate co-treated with cyhalothrin co-treated with Allethrins] results in decreased expression of WT1 mRNA (PMID 34896426)
- [fenvalerate co-treated with Allethrins co-treated with cypermethrin co-treated with decamethrin co-treated with cyhalothrin] results in increased expression of WT1 mRNA (PMID 36053783)
- [Allethrins co-treated with cyhalothrin co-treated with cypermethrin co-treated with decamethrin co-treated with fenvalerate] results in decreased expression of YBX2 mRNA (PMID 33051911)
- [cypermethrin co-treated with decamethrin co-treated with fenvalerate co-treated with cyhalothrin co-treated with Allethrins] affects the expression of YBX2 mRNA (PMID 33396045, 34896426)
- [fenvalerate co-treated with Allethrins co-treated with cypermethrin co-treated with decamethrin co-treated with cyhalothrin] results in decreased expression of YBX2 mRNA (PMID 36053783)
- [Allethrins co-treated with cyhalothrin co-treated with cypermethrin co-treated with decamethrin co-treated with fenvalerate] affects the expression of ZBTB16 mRNA (PMID 33051911)
- [cypermethrin co-treated with decamethrin co-treated with fenvalerate co-treated with cyhalothrin co-treated with Allethrins] results in increased expression of ZBTB16 mRNA (PMID 33396045)
- [cypermethrin co-treated with decamethrin co-treated with fenvalerate co-treated with cyhalothrin co-treated with Allethrins] results in decreased expression of ZNF148 protein (PMID 34896426)
- [cypermethrin co-treated with decamethrin co-treated with fenvalerate co-treated with cyhalothrin co-treated with Allethrins] results in decreased expression of ZNF335 protein (PMID 34896426)

Effects on cell and tissue processes:
- [cypermethrin co-treated with decamethrin co-treated with fenvalerate co-treated with cyhalothrin co-treated with Allethrins] results in decreased 3beta-hydroxysteroid dehydrogenase activity, in Testis (PMID 33396045, 34896426)
- [fenvalerate co-treated with Allethrins co-treated with cypermethrin co-treated with decamethrin co-treated with cyhalothrin] results in decreased 3beta-hydroxysteroid dehydrogenase activity, in Testis (PMID 36053783)
- [cypermethrin co-treated with decamethrin co-treated with fenvalerate co-treated with cyhalothrin co-treated with Allethrins] results in decreased acrosome reaction, in Spermatozoa (PMID 33396045)
- [cypermethrin co-treated with decamethrin co-treated with fenvalerate co-treated with cyhalothrin co-treated with Allethrins] results in decreased acrosome reaction, in Acrosome (PMID 34896426)
- [2,3,5,6-tetrafluoro-4-methylbenzyl (Z)-(1RS)-cis-3-(2-chloro-3,3,3-trifluoroprop-1-enyl)-2,2-dimethylcyclopropanecarboxylate co-treated with bifenthrin co-treated with cypermethrin co-treated with decamethrin] affects adult behavior (PMID 30009846)
- [cypermethrin co-treated with decamethrin co-treated with fenvalerate co-treated with cyhalothrin co-treated with Allethrins] affects alkaline phosphatase activity, in Serum (PMID 35678313)
- [cypermethrin co-treated with decamethrin co-treated with fenvalerate co-treated with cyhalothrin co-treated with Allethrins] results in increased alkaline phosphatase activity, in Serum (PMID 33396045)
- decamethrin results in decreased alkaline phosphatase activity, in Serum (PMID 28987327)
- decamethrin results in decreased antioxidant activity, in Heart (PMID 25798648)
- Glutamine inhibits the reaction [decamethrin results in decreased antioxidant activity], in Heart (PMID 25798648)
- Acetylcysteine inhibits the reaction [decamethrin results in increased apoptotic process], in PC12 Cells (PMID 26588882)
- decamethrin results in increased apoptotic process, in PC12 Cells (PMID 26588882)
- [decamethrin results in increased autophagic cell death] which results in decreased apoptotic process, in PC12 Cells (PMID 26588882)
- decamethrin affects auditory behavior, in Brain (PMID 30395337)
- Acetylcysteine inhibits the reaction [decamethrin results in increased autophagic cell death], in PC12 Cells (PMID 26588882)
- decamethrin results in increased autophagic cell death, in PC12 Cells (PMID 26588882)
- [cypermethrin co-treated with decamethrin co-treated with fenvalerate co-treated with cyhalothrin co-treated with Allethrins] affects catalase activity, in Testis (PMID 33396045)
- [cypermethrin co-treated with decamethrin co-treated with fenvalerate co-treated with cyhalothrin co-treated with Allethrins] affects catalase activity, in Epididymis (PMID 33396045)
- [cypermethrin co-treated with decamethrin co-treated with fenvalerate co-treated with cyhalothrin co-treated with Allethrins] affects catalase activity, in Prostate (PMID 33396045)
- [cypermethrin co-treated with decamethrin co-treated with fenvalerate co-treated with cyhalothrin co-treated with Allethrins] affects catalase activity, in Liver (PMID 33396045)
- [cypermethrin co-treated with decamethrin co-treated with fenvalerate co-treated with cyhalothrin co-treated with Allethrins] affects catalase activity, in Kidney (PMID 33396045)
- [[cypermethrin co-treated with decamethrin co-treated with fenvalerate co-treated with cyhalothrin co-treated with Allethrins] affects catalase activity] which results in decreased activity of CAT protein, in Testis (PMID 33396045)
- [[cypermethrin co-treated with decamethrin co-treated with fenvalerate co-treated with cyhalothrin co-treated with Allethrins] affects catalase activity] which results in increased activity of CAT protein, in Epididymis (PMID 33396045)
- [[cypermethrin co-treated with decamethrin co-treated with fenvalerate co-treated with cyhalothrin co-treated with Allethrins] affects catalase activity] which results in increased activity of CAT protein, in Prostate (PMID 33396045)
- [[cypermethrin co-treated with decamethrin co-treated with fenvalerate co-treated with cyhalothrin co-treated with Allethrins] affects catalase activity] which results in increased activity of CAT protein, in Liver (PMID 33396045)
- [[cypermethrin co-treated with decamethrin co-treated with fenvalerate co-treated with cyhalothrin co-treated with Allethrins] affects catalase activity] which results in increased activity of CAT protein, in Kidney (PMID 33396045)
- decamethrin results in increased cell death, in Kidney Tubules (PMID 28595958)
- decamethrin results in increased cell death, in Kidney Glomerulus (PMID 28595958)
- decamethrin results in increased cell death, in Liver, Hepatocytes (PMID 28595958)
- oleuropein inhibits the reaction [decamethrin results in increased cell death], in Kidney Tubules (PMID 28595958)
- oleuropein inhibits the reaction [decamethrin results in increased cell death], in Kidney Glomerulus (PMID 28595958)
- oleuropein inhibits the reaction [decamethrin results in increased cell death], in Liver, Hepatocytes (PMID 28595958)
- Plant Extracts inhibits the reaction [decamethrin results in increased cell death], in Kidney Tubules (PMID 28595958)
- Plant Extracts inhibits the reaction [decamethrin results in increased cell death], in Kidney Glomerulus (PMID 28595958)
- Plant Extracts inhibits the reaction [decamethrin results in increased cell death], in Liver, Hepatocytes (PMID 28595958)
- 3-methyladenine promotes the reaction [decamethrin results in decreased cell population proliferation], in PC12 Cells (PMID 26588882)
- decamethrin results in decreased cell population proliferation, in PC12 Cells (PMID 26588882)
- pyrazolanthrone inhibits the reaction [decamethrin results in decreased cell population proliferation], in PC12 Cells (PMID 26588882)
- SB 203580 inhibits the reaction [decamethrin results in decreased cell population proliferation], in PC12 Cells (PMID 26588882)
- Sirolimus inhibits the reaction [decamethrin results in decreased cell population proliferation], in PC12 Cells (PMID 26588882)
- U 0126 inhibits the reaction [decamethrin results in decreased cell population proliferation], in PC12 Cells (PMID 26588882)
- decamethrin results in decreased cell redox homeostasis, in Brain (PMID 26013673)
- [decamethrin results in decreased cell redox homeostasis] which results in decreased abundance of Antioxidants, in Brain (PMID 26013673)
- Tea inhibits the reaction [decamethrin results in decreased cell redox homeostasis], in Brain (PMID 26013673)
- Tea inhibits the reaction [[decamethrin results in decreased cell redox homeostasis] which results in decreased abundance of Antioxidants], in Brain (PMID 26013673)
- decamethrin results in increased cellular response to DNA damage stimulus, in Brain (PMID 25439240)
- decamethrin results in increased cellular response to DNA damage stimulus, in Liver, Hepatocytes (PMID 28595958)
- oleuropein inhibits the reaction [decamethrin results in increased cellular response to DNA damage stimulus], in Liver, Hepatocytes (PMID 28595958)
- Plant Extracts inhibits the reaction [decamethrin results in increased cellular response to DNA damage stimulus], in Liver, Hepatocytes (PMID 28595958)
- Vitamin E inhibits the reaction [decamethrin results in increased cellular response to DNA damage stimulus], in Brain (PMID 25439240)
- [cypermethrin co-treated with decamethrin co-treated with fenvalerate co-treated with cyhalothrin co-treated with Allethrins] affects cholesterol metabolic process, in Serum (PMID 35678313)
- [[cypermethrin co-treated with decamethrin co-treated with fenvalerate co-treated with cyhalothrin co-treated with Allethrins] affects cholesterol metabolic process] which affects the abundance of Cholesterol, in Serum (PMID 35678313)
- [[cypermethrin co-treated with decamethrin co-treated with fenvalerate co-treated with cyhalothrin co-treated with Allethrins] affects cholesterol metabolic process] which affects the abundance of Cholesterol, VLDL, in Serum (PMID 35678313)
- decamethrin results in decreased cognition (PMID 30850843)
- decamethrin results in increased creatine biosynthetic process, in Serum (PMID 28595958)
- oleuropein inhibits the reaction [decamethrin results in increased creatine biosynthetic process], in Serum (PMID 28595958)
- Plant Extracts inhibits the reaction [decamethrin results in increased creatine biosynthetic process], in Serum (PMID 28595958)
- Curcumin inhibits the reaction [[decamethrin affects creatinine metabolic process] which results in increased abundance of Creatinine], in Serum (PMID 31454128)
- decamethrin affects creatinine metabolic process, in Serum (PMID 31454128)
- [decamethrin affects creatinine metabolic process] which results in increased abundance of Creatinine, in Serum (PMID 31454128)
- [Sitagliptin Phosphate co-treated with Curcumin] inhibits the reaction [[decamethrin affects creatinine metabolic process] which results in increased abundance of Creatinine], in Serum (PMID 31454128)
- Sitagliptin Phosphate inhibits the reaction [[decamethrin affects creatinine metabolic process] which results in increased abundance of Creatinine], in Serum (PMID 31454128)
- decamethrin results in decreased cytochrome c biosynthetic process, in Cerebral Cortex (PMID 17304643)
- decamethrin results in decreased cytochrome c biosynthetic process, in Hippocampus (PMID 17304643)
- decamethrin results in decreased cytochrome-c oxidase activity, in Cerebral Cortex (PMID 17304643)
- decamethrin results in decreased cytochrome-c oxidase activity, in Hippocampus (PMID 17304643)
- [decamethrin co-treated with DEET] results in increased dopamine biosynthetic process, in Serum (PMID 30884102)
- [decamethrin co-treated with N,N-diethylphenylacetamide] results in decreased dopamine biosynthetic process, in Serum (PMID 30884102)
- [decamethrin co-treated with rebemide] results in decreased dopamine biosynthetic process, in Serum (PMID 30884102)
- decamethrin results in decreased dopamine biosynthetic process, in PC12 Cells (PMID 26588882)
- decamethrin results in decreased dopamine biosynthetic process, in Serum (PMID 30884102)
- decamethrin results in decreased dopamine secretion, in Nucleus Accumbens (PMID 30850843)
- decamethrin results in decreased erythrocyte homeostasis, in Brain, Glymphatic System (PMID 33385678)
- [cypermethrin co-treated with decamethrin co-treated with fenvalerate co-treated with cyhalothrin co-treated with Allethrins] results in decreased estradiol 17-beta-dehydrogenase activity, in Testis (PMID 34896426)
- decamethrin results in decreased forebrain generation of neurons, in Dentate Gyrus (PMID 25359175)
- Curcumin inhibits the reaction [[decamethrin affects glutathione biosynthetic process] which results in decreased abundance of Glutathione], in Kidney (PMID 31454128)
- decamethrin affects glutathione biosynthetic process, in Kidney (PMID 31454128)
- [decamethrin affects glutathione biosynthetic process] which results in decreased abundance of Glutathione, in Kidney (PMID 31454128)
- decamethrin results in increased glutathione biosynthetic process, in Liver (PMID 30884102)
- decamethrin results in increased glutathione biosynthetic process, in Kidney (PMID 30884102)
- [Sitagliptin Phosphate co-treated with Curcumin] inhibits the reaction [[decamethrin affects glutathione biosynthetic process] which results in decreased abundance of Glutathione], in Kidney (PMID 31454128)
